Possible Homo sapiens genes, matched automatically to the figure's text: XBP1, ERN1, ESR2

Caption: Tunicamycin treatment leads to the activation of IRE1 that promotes splicing of XBP1 mRNA. This results in increased levels of the transcription factor sXBP1, which triggers the expression of unfolded protein response (UPR) genes that induces alterations in brain connectivity and social behavior. The activation of ERβ signaling inhibits IRE1 activation, downregulates sXBP1 and attenuates ER stress-induced changes in brain connectivity and social behavior.
Paper: Estrogen receptor β agonist attenuates endoplasmic reticulum stress-induced changes in social behavior and brain connectivity in mice. Amanda Crider, et al. Mol Neurobiol. 2018 Sep;55(9):7606-7618. PMC6070416, F6
Pathway figure: Estrogen receptor B agonist attenuates endoplasmic reticulum stress-induced changes in social behavior and brain connectivity in mice
